# Sertoli cells
Organism: Homo sapiens
Source: UniProt tissue, tissue

Members (18):
- ACE2, FSHR, HHAT, HSFY2, KATNAL1, KIT, NLRP1, PARK7, PHF7, PMCH, PRND, PRSS55, RHOXF1, RHOXF2, RHOXF2B, SPATA2, SYMPK, WDR77